N(tele)-methylhistaminium (Homo sapiens): relations recorded in Recon X
These relations were computed from reaction records, so a cited paper may support only one of the underlying steps.

N(tele)-methylhistaminium is produced from S-adenosyl-L-methionine [PMID 7943261]; histaminium [PMID 7943261].
N(tele)-methylhistaminium is used to produce 1-methylimidazole-4-acetaldehyde [PMID 8920635, 9653080, 12072962, 15035803]; ammonium [PMID 8920635, 9653080, 12072962, 15035803]; hydrogen peroxide [PMID 8920635, 9653080, 12072962, 15035803].